Pathway figure: Mechanism in cell senescence
Paper: LINE-1 retrotransposon activation drives age-associated inflammation via cytoplasmic cDNA-STING/type I interferon signalling: therapeutic potential of reverse transcriptase inhibition. Arshad Mehmood, et al. Contemp Oncol (Pozn). 2025 Jun 26;29(3). PMC12518201, F1
Text mining of the figure suggests these Homo sapiens genes: IFNB1, ASPRV1, B3GALNT1, B3GNT2, QTGAL, STING1, TBK1, IRF3

Caption: Mechanism in cell senescence. The complex interplay among senescence stimuli, cGAS/STING signalling, and downstream effects is both dependent on and independent of IFN-I. IFN-β denotes the IFN-β-related signalling pathways
